C8orf48 (chromosome 8 open reading frame 48)
Signalling relations curated in SPIKE. Organism: Homo sapiens.

Interacts with: MDFI (Y2H) [PMID 16189514, 17145710]; CCDC85B (Y2H) [PMID 16189514]